Complex: Kv4.3-Dpp10 channel complex
Species: Rattus norvegicus
Database: CORUM
Description: DPP10 preferentially binds to Kv4 channel proteins to increase current density and alter channel gating. DPPY(DPP10) also form homomers by themselves and heteromers with DPPX(DPP6) in the absence of Kv4 channels.
Functions: protein targeting; protein transport; cation transport; ion channel activity; action potential; neuronal action potential propagation; neuronal action potential; plasma membrane
Purification: anti tag coimmunoprecipitation
Reference: PMID 15911355

Subunits (2):
- Dpp10 (dipeptidyl peptidase like 10): Inactive dipeptidyl peptidase 10
- Kcnd3 (potassium voltage-gated channel subfamily D member 3): Potassium voltage-gated channel subfamily D member 3
